MNXR105936: Amino Acid-Polyamine-Organocation (APC)

Reaction: L-glutamine (MNXM37) [side 1] + L-ornithine (MNXM741175) [side 2] = L-glutamine (MNXM37) [side 2] + L-ornithine (MNXM741175) [side 1]
Mass and charge balanced. Transport between compartments.
Compounds:
- L-glutamine (MNXM37; chebi:58359), C5H10N2O3, charge 0, SMILES NC(=O)CC[C@H]([NH3+])C(=O)[O-]
- L-ornithine (MNXM741175; chebi:46911), C5H13N2O2, charge 1, SMILES [NH3+]CCC[C@H]([NH3+])C(=O)[O-]
EC numbers: 2.A.3.8.15

The same reaction in each source database:
- BiGG r2026 (Amino Acid-Polyamine-Organocation (APC)): Ornithine [cytosol] + L-Glutamine [extracellular] = L-Glutamine [cytosol] + Ornithine [extracellular]
- VMH r2026: L-glutamine [cytosol] + Ornithine [extracellular] => Ornithine [cytosol] + L-glutamine [extracellular]
